VHR2 (SGD:S000000866)
Organism: Saccharomyces cerevisiae S288C
Type: Gene Ontology causal activity model

Annotated activities:
- VHR2 acts in regulation of DNA-templated transcription [mutant phenotype: PMID 11342098]
- VHR2 has no recorded molecular function [no data found: GO_REF:0000015]
Other statements:
- VHR2 (located in cytoplasm) [high throughput direct assay: PMID 22842922]
- VHR2 (located in nucleus) [high throughput direct assay: PMID 22842922]